Organism: Homo sapiens

Receptors in cell-cell communication lists:
- PROKR1 (Prokineticin receptor 1): listed by Baccin 2019 (via LIANA), CellChatDB (via LIANA), CellChatDB v2, CellPhoneDB (via LIANA), CellPhoneDB v5, CellTalkDB, Cellinker (via LIANA), ConnectomeDB2025, EMBRACE (via LIANA), Guide to Pharmacology (via LIANA), LIANA consensus, LRdb, NicheNet v1, NicheNet v2, OmniPath ligrecextra, Pavlicev 2017, Ramilowski 2015, connectomeDB2020, iTALK; PROK signalling; secreted signaling; Signaling by Prokineticin; ligand-receptor; secreted ligand; literature supported; stimulation; PMID 24496457, 12054613, 15772293
- PROKR2 (Prokineticin receptor 2): listed by Baccin 2019 (via LIANA), CellChatDB (via LIANA), CellChatDB v2, CellPhoneDB (via LIANA), CellPhoneDB v5, CellTalkDB, Cellinker (via LIANA), ConnectomeDB2025, EMBRACE (via LIANA), Guide to Pharmacology (via LIANA), LIANA consensus, LRdb, NicheNet v1, NicheNet v2, OmniPath ligrecextra, Pavlicev 2017, Ramilowski 2015, connectomeDB2020, iTALK; PROK signalling; secreted signaling; Signaling by Prokineticin; ligand-receptor; secreted ligand; literature supported; stimulation; PMID 24496457, 15772293, 12024206, 12054613
- AGTR1 (Type-1 angiotensin II receptor): listed by NicheNet v1; predicted
- AVPR1A (Vasopressin V1a receptor): listed by NicheNet v1; predicted
- AVPR1B (Vasopressin V1b receptor): listed by NicheNet v1; predicted
- BDKRB1 (B1 bradykinin receptor): listed by NicheNet v1; predicted
- BDKRB2 (B2 bradykinin receptor): listed by NicheNet v1; predicted
- CCKAR (Cholecystokinin receptor type A): listed by NicheNet v1; predicted
- CCKBR (Gastrin/cholecystokinin type B receptor): listed by NicheNet v1; predicted
- EDNRA (Endothelin-1 receptor): listed by NicheNet v1; predicted
- EDNRB (Endothelin receptor type B): listed by NicheNet v1; predicted
- F2R (Proteinase-activated receptor 1): listed by NicheNet v1; predicted
- F2RL1 (Proteinase-activated receptor 2): listed by NicheNet v1; predicted
- F2RL2 (Proteinase-activated receptor 3): listed by NicheNet v1; predicted
- F2RL3 (Proteinase-activated receptor 4): listed by NicheNet v1; predicted
- FPR2 (N-formyl peptide receptor 2): listed by NicheNet v1; predicted
- GCGR (Glucagon receptor): listed by NicheNet v1; predicted
- GHSR (Growth hormone secretagogue receptor type 1): listed by NicheNet v1; predicted
- GNRHR (Gonadotropin-releasing hormone receptor): listed by NicheNet v1; predicted
- GRPR (Gastrin-releasing peptide receptor): listed by NicheNet v1; predicted
- HCRTR1 (Orexin/Hypocretin receptor type 1): listed by NicheNet v1; predicted
- HCRTR2 (Orexin receptor type 2): listed by NicheNet v1; predicted
- HRH1 (Histamine H1 receptor): listed by NicheNet v1; predicted
- HTR2A (5-hydroxytryptamine receptor 2A): listed by NicheNet v1; predicted
- HTR2B (5-hydroxytryptamine receptor 2B): listed by NicheNet v1; predicted
- HTR2C (5-hydroxytryptamine receptor 2C): listed by NicheNet v1; predicted
- KISS1R (KiSS-1 receptor): listed by NicheNet v1; predicted
- LPAR1 (Lysophosphatidic acid receptor 1): listed by NicheNet v1; predicted
- LPAR2 (Lysophosphatidic acid receptor 2): listed by NicheNet v1; predicted
- LPAR4 (Lysophosphatidic acid receptor 4): listed by NicheNet v1; predicted
- MCHR1 (Melanin-concentrating hormone receptor 1): listed by NicheNet v1; predicted
- NMBR (Neuromedin-B receptor): listed by NicheNet v1; predicted
- NMUR1 (Neuromedin-U receptor 1): listed by NicheNet v1; predicted
- NMUR2 (Neuromedin-U receptor 2): listed by NicheNet v1; predicted
- NPFFR1 (Neuropeptide FF receptor 1): listed by NicheNet v1; predicted
- NPFFR2 (Neuropeptide FF receptor 2): listed by NicheNet v1; predicted
- NPSR1 (Neuropeptide S receptor): listed by NicheNet v1; predicted
- NTSR1 (Neurotensin receptor type 1): listed by NicheNet v1; predicted
- NTSR2 (Neurotensin receptor type 2): listed by NicheNet v1; predicted
- OXTR (Oxytocin receptor): listed by NicheNet v1; predicted
- QRFPR (Pyroglutamylated RF-amide peptide receptor): listed by NicheNet v1; predicted
- TACR1 (Substance-P receptor): listed by NicheNet v1; predicted
- TACR2 (Substance-K receptor): listed by NicheNet v1; predicted
- TACR3 (Neuromedin-K receptor): listed by NicheNet v1; predicted
- TRHR (Thyrotropin-releasing hormone receptor): listed by NicheNet v1; predicted
- UTS2R (Urotensin-2 receptor): listed by NicheNet v1; predicted
- XCR1 (Chemokine XC receptor 1): listed by NicheNet v1; predicted

Ligand: PROK2
Protein name: Prokineticin-2